idelalisib
Rattus norvegicus, Comparative Toxicogenomics Database, MeSH C552946

Effects on cell and tissue processes:
- idelalisib results in increased activation of cysteine-type endopeptidase activity involved in apoptotic process, in Hepatocytes, Cells, Cultured (PMID 29655783)
- idelalisib results in decreased ATP biosynthetic process, in Hepatocytes, Cells, Cultured (PMID 29655783)
